Sonic hedgehog (SHH) signaling pathway
Gene Expression and Proteome Analysis as Sources of Biomarkers in Basal Cell Carcinoma. Mihai Lupu, et al. Dis Markers. 2016;2016:9831237. PMC4992754, Figure 1

Sonic hedgehog (SHH) signaling pathway. (a) In the absence of the HH ligand, PTCH1 represses signaling through SMO causing GLI to remain inactive in the cytoplasm. (b) During physiological activation of the pathway the HH ligand binds to PTCH1, ending SMO suppression and causing activation and nucleus translocation of GLI thus influencing target genes expression. (c) Pathological activation of the SHH pathway through loss or mutational inactivation of PTCH1, suspending SMO inhibition in Gorlin-Goltz and sporadic BCCs (twist, FOXM1, Wnt pathway molecules, and others are viable biomarkers in BCC proteomic studies). (d) SMO activating mutations, found in sporadic BCCs, showing similar effects on the SHH pathway. HH: sonic hedgehog ligand; PTCH: protein patched hedgehog receptor, SMO: smoothened receptor, GLI: GLI factor, and Wnt: wingless signaling pathway.

Possible Homo sapiens genes, matched automatically to the figure's text: PTCH1, SMO, CCND2, CCND1, MYC, FOXM1, BCL2
